Mir337 (MGI:MGI:3619351)
Organism: Mus musculus
Type: Gene Ontology causal activity model

Annotated activities:
- Mir337 acts causally upstream of or within long-term synaptic potentiation [PMID 25858512]
- Mir337 acts causally upstream of or within cellular response to glucose stimulus [PMID 20417623]